Relations of Homo sapiens RAF1 in INOH, through Pathway Commons
These relations were computed from reaction records, so a cited paper may support only one of the underlying steps. Where INOH names a whole class, such as kinases, every member is listed, tested or not.

RAF1 changes the state of MAP2K1 [PMID 1330321, 7565670, 7565795, 7706312, 7731720, 7731726 and 200 more]; MAP2K2 [PMID 7565670, 7565795, 7706312, 7731720, 7760801, 7760835 and 78 more].
RAF1 controls phosphorylation of AKT1 [PMID 15996891, 16303314]; AKT2 [PMID 15996891, 16303314]; AKT3 [PMID 15996891, 16303314]; MAP2K1 [PMID 1330321, 7706312, 7731720, 7731726, 7760835, 7898932 and 163 more]; MAP2K2 [PMID 7706312, 7731720, 7760835, 7898932, 8223433, 8607979 and 39 more].
RAF1 has its phosphorylation controlled by PPP2R1A [PMID 7760835, 8601312, 8637718, 10205168, 11325826, 11494123 and 27 more]; PPP2R1B [PMID 8637718, 11325826, 11494123, 11756411, 12932319, 14530258 and 21 more]; PPP2R2B [PMID 7760835, 8601312, 10205168, 12932319, 15664191, 17097148 and 3 more]; PPP2R2C [PMID 17097148]; PPP2R3A [PMID 17097148]; PPP2R3B [PMID 17097148]; PPP2R5A [PMID 8637718, 11325826, 11494123, 11756411, 12932319, 14530258 and 21 more]; PPP2R5B [PMID 8637718, 11325826, 11494123, 11756411, 12932319, 14530258 and 21 more]; PPP2R5C [PMID 8637718, 11325826, 11494123, 11756411, 12932319, 14530258 and 21 more]; PPP2R5D [PMID 8637718, 11325826, 11494123, 11756411, 12932319, 14530258 and 21 more]; PPP2R5E [PMID 8637718, 11325826, 11494123, 11756411, 12932319, 14530258 and 21 more]; PTPA [PMID 17097148].
RAF1 has its state changed by PPP2R1A [PMID 7760835, 8601312, 8637718, 10205168, 11325826, 11494123 and 27 more]; PPP2R1B [PMID 8637718, 11325826, 11494123, 11756411, 12932319, 14530258 and 21 more]; PPP2R2B [PMID 7760835, 8601312, 10205168, 12932319, 15664191, 17097148 and 3 more]; PPP2R2C [PMID 17097148]; PPP2R5A [PMID 8637718, 11325826, 11494123, 11756411, 12932319, 14530258 and 21 more]; PPP2R5B [PMID 8637718, 11325826, 11494123, 11756411, 12932319, 14530258 and 21 more]; PPP2R5C [PMID 8637718, 11325826, 11494123, 11756411, 12932319, 14530258 and 21 more]; PPP2R5D [PMID 8637718, 11325826, 11494123, 11756411, 12932319, 14530258 and 21 more]; PPP2R5E [PMID 8637718, 11325826, 11494123, 11756411, 12932319, 14530258 and 21 more].